CDH24
Organism: Homo sapiens
Identifier: Q86UP0
Protein name: Cadherin-24

Regulation collected from pathway and interaction resources:
1. Binding partners, no direction known: CTNND1 [HPRD, InnateDB; PMID 12734196]; PPP1R16A [HPRD, SPIKE; PMID 16169070]

Intercellular roles and location: adhesion, cell adhesion, cell surface, extracellular, intracellular, plasma membrane, plasma membrane transmembrane, transmembrane, transmembrane predicted